A biochemical reaction

Equation
O-Methylsterigmatocystin + 2 [Reduced NADPH---hemoprotein reductase] + 2 Oxygen <=> Aflatoxin B1 + 2 [Oxidized NADPH---hemoprotein reductase] + H2O + Methanol + CO2

Compounds
  H2O (C00001, H2O)
  Oxygen (C00007, O2)
  CO2 (C00011, CO2)
  Methanol (C00132, CH4O)
  [Reduced NADPH---hemoprotein reductase] (C03024)
  [Oxidized NADPH---hemoprotein reductase] (C03161)
  O-Methylsterigmatocystin (C03686, C19H14O6)
  Aflatoxin B1 (C06800, C17H12O6)

Substrate-product pairs
  O-Methylsterigmatocystin / Aflatoxin B1 (RC03113)

Pathways
  Aflatoxin biosynthesis (map00254)
  Metabolic pathways (map01100)
  Biosynthesis of secondary metabolites (map01110)

Modules
  Aflatoxin biosynthesis, malonyl-CoA => aflatoxin B1 (M00937)

This reaction is 8-O-methylsterigmatocystin,[reduced NADPH---hemoprotein reductase]:oxygen oxidoreductase (aflatoxin-B forming).
KEGG reaction R10319

Enzymes
  aflatoxin B synthase (EC 1.14.14.117)
  Transferred to 1.14.14.117 (EC 1.14.13.175)

Orthologs
  aflatoxin B synthase (ORDA, CYP64A, K17651)

Cross-references
  RHEA: 35762
